Caption: Model for the blue light-PPIX-1O2signaling and transduction pathway, and regulation by the CarA-CarS repressor-antirepressor pair in M. xanthus. In the dark, the anti-σ factor CarR (with a six transmembrane-helix topology; IM: inner membrane) sequesters its cognate ECF-σ factor CarQ. Blue light excites PPIX to the high-energy 3PPIX state, from which energy transfer to molecular O2 generates the highly reactive 1O2. CarF produces plasmalogens (VEPE), which are required to transmit the 1O2 signal and cause the inactivation of CarR by a mechanism that remains to be elucidated. Plasmalogen cleavage by 1O2 might perturb the local membrane environment of CarR, or its cleavage products may interact with CarR, to alter its activity. This liberates CarQ, which associates with RNAP to activate promoters PQRS (which also requires the CarD-CarG global regulatory complex and IHF) and PI to drive expression of the regulatory carQRS operon and of the carotenogenic crtIb gene, respectively. CarS, expressed from PQRS in the light, counteracts repression of PB by CarA (see below) to drive expression of the carB operon, containing all but one of the carotenogenic genes, leading to the synthesis of carotenoids.
Paper: Light-Triggered Carotenogenesis in Myxococcus xanthus: New Paradigms in Photosensory Signaling, Transduction and Gene Regulation. S. Padmanabhan, et al. Microorganisms. 2021 May;9(5):1067. PMC8156234, F4
Pathway figure: Light-Triggered Carotenogenesis in Myxococcus xanthus: New Paradigms in Photosensory Signaling, Transduction and Gene Regulation
